Reaction: Tuberculosinol [side 1] = Tuberculosinol [side 2]
Mass and charge balanced. Transport between compartments.

The same reaction in each source database:
- BiGG: Tuberculosinol [model boundary] = Tuberculosinol [cytosol]

Names: Tbsinol c Demand reaction

Source identifiers: BiGG DM_tbsinol_c
MetaNetX MNXR155956
